Candidate Homo sapiens genes, from OCR of the figure and alias matching: AIM2, AKT3, CGAS, IRF3

Caption: Model for AIM2 function in microglia as a negative regulator of EAE. The damaged double-stranded DNA released by dying nerve cells activates both cGAS and DNA-PK pathway in microglia. On one hand, cGAS senses double-stranded DNA to activate its downstream signaling effector STING via the production of cyclic guanosine monophosphate–adenosine monophosphate. Upon activation, STING recruits TBK1, which phosphorylates IRF3 at Ser386. At the same time, dsDNA activates DNA-PK to phosphorylate AKT3, which enhances IRF3 Ser385 phosphorylation. The phosphorylation of IRF3 at Ser385 facilitates STING-TBK1 to induce IRF3 Ser386 phosphorylation. The phosphorylation of Ser386 and Ser385 is required for IRF3 dimerization, which promotes IRF3 Ser396 phosphorylation and translocates to the nucleus to activate transcription of genes encoding antiviral inflammatory cytokines. In this process, AIM2 can interact with DNA-PK and blocks the binding of DNA-PK with AKT3, which suppresses AKT3 activation and downstream IRF3 Ser385 phosphorylation. Such effect inhibits cGAS and DNA-PK comediated-IRF3 activation and transcription of inflammatory cytokines. Thus, AIM2 in microglial cells negatively regulates the DNA-PK–AKT3 axis to inhibit neuroinflammation synergistically induced by cGAS and DNA-PK, thereby protecting against the onset of EAE.
Paper: AIM2 controls microglial inflammation to prevent experimental autoimmune encephalomyelitis. Chunmei Ma, et al. J Exp Med. 2021 May 3;218(5):e20201796. PMC7961553, F8
Pathway figure: AIM2 function in microglia as a negative regulator of EAE
